Crosstalk between Wnt and other major signaling pathways in uterine fibrosis
Wnt/β-catenin Signalling Pathway in Uterine Leiomyoma: Role in Tumor Biology and Targeting Opportunities. Malak El Sabeh, et al. Mol Cell Biochem. ;476(9):3513-3536. PMC9235413, F3

Several signaling pathways have been implicated in Wnt/β-catenin signaling. Estrogen and progesterone induce Wnt expression in mature myometrial cells, which exerts a pro-proliferative effect on stem cells. Wnt, progesterone, and IGF were shown to activate Akt which has phosphorylated β-catenin at Ser552, activating it and allowing it to induce the expression of its target genes. Akt activation also increases expression of downstream signaling targets of Wnt/β-catenin pathway including c-MYC and cyclin D1. Progesterone and IGF were shown to induce the expression of ERK, and Ras, an upstream activator of ERK, was shown to be degraded by the degradation complex in a similar manner to β-catenin. Hippo pathway exerts its effect through YAP/TAZ, which is activated with Wnt. Notch pathway is both activated and inhibited by Wnt/β-catenin pathway, as Wnt induces the expression of its inhibitor, NUMB, while β-catenin allows for the expression of its downstream signaling targets.Abbreviation: Wnt- Wingless-Type MMTV Integration Site Family; FZD- frizzled; LRP- low-density lipoprotein receptor-related protein; Dvl- disheveled; GSK3- glycogen synthase kinase 3; CK1- casein kinase 1; TCF/LEF- T-cell factor/lymphoid enhancer factor; Ras- ERK- extracellular signal-regulated kinases; ERα- estrogen receptor α; IGF- Insulin-like growth factor; NICD-notch intracellular domain; PI3K- phosphatidylinositol 3-kinase; AKT- protein kinase B; mTOR-mammalian target of rapamycin.

Possible Homo sapiens genes, matched automatically to the figure's text: MTOR, CTNNB1, CCND1, LRP6, LRP5, IGF1, NUMB
Possible Mus musculus genes, matched automatically to the figure's text: Mtor, Ctnnb1, Myc, Ccnd1, ras, Lrp6, Lrp5, Igf1, Numb
